EC 1.13.12.3: tryptophan 2-monooxygenase (BRENDA)
Synonyms: IaaM, oxygenase, tryptophan 2-mono-, Pgt-IaaM, PGTG_11658, TMO, tryptophan 2-monooxygenase, tryptophan monooxygenase
KEGG pathways: Phenylalanine metabolism; Tryptophan metabolism
BRENDA pathways: IAA biosynthesis
MetaCyc pathways: indole-3-acetate biosynthesis III (bacteria)

Protein in Pseudomonas savastanoi: studied in [Kosuge 1966, Hutcheson 1985, Yamada 1985, Comai 1982, Sobrado 2002, Emanuele 1995, Gadda 1999, Sobrado 2003a, Sobrado 2003b]; evidence for extrachromosomal nature of gene involved in indole-3-acetic acid synthesis [Comai 1980]; recombinant [Ralph 2006]; iaaM (P06617) [Gaweska 2013]
Natural substrates and products in Pseudomonas savastanoi: L-tryptophan + O2 -> indole-3-acetamide + CO2 + H2O (specific for L-isomer of tryptophan) [Kosuge 1966]; L-tryptophan + O2 -> indole-3-acetamide + CO2 + H2O [Comai 1980, Hutcheson 1985, Yamada 1985, Comai 1982, Emanuele 1995]; L-tryptophan + O2 -> ? (oxidative decarboxylation of L-tryptophan during the biosynthesis of indoleacetic acid) [Ralph 2006]
Substrates and products in Pseudomonas savastanoi: 5-hydroxytryptophan + O2 -> 5-hydroxyindole-3-acetamide + CO2 + H2O (at 17% the rate of that for L-tryptophan) [Kosuge 1966]; L-phenylalanine + O2 -> phenylacetamide + CO2 + H2O (weak activity) [Kosuge 1966]; L-tyrosine + O2 -> 4-hydroxyphenylacetamide + CO2 + H2O (weak activity) [Kosuge 1966]; no activity with: indole-3-pyruvate, indole-3-acetaldehyde, alpha-methyltryptophan, indole-3-acetic acid [Kosuge 1966]; 5-methyltryptophan + O2 -> 5-methylindole-3-acetamide + CO2 + H2O [Comai 1980]; D,L-3-phenyl-2-hydrazinopropanoic acid + O2 -> 2-phenylacetohydrazide + CO2 + H2O [Emanuele 1995]; D,L-3-pyridylalanine + O2 -> 2-pyridylacetamide + CO2 + H2O [Emanuele 1995]; D,L-N-methyl-phenylalanine + O2 -> N-methyl-2-phenylacetamide + CO2 + H2O [Emanuele 1995]; L-alanine + O2 -> acetamide + CO2 + H2O [Emanuele 1995]; L-methionine + O2 -> 3-(methylthio)propanamide + CO2 + H2O [Emanuele 1995]; L-phenylalanine + O2 -> phenylacetamide + CO2 + H2O [Emanuele 1995]; L-tryptophan + O2 -> indole-3-acetamide + CO2 + H2O [Gadda 1999, Sobrado 2003a, Sobrado 2003b, Gaweska 2013]; L-alanine + O2 -> acetamide + CO2 + H2O (oxidation of alanine occurs through a hydride transfer mechanism) [Ralph 2006]
Cofactors in Pseudomonas savastanoi: FAD (enzyme contains 0.73 FAD molecules per subunit, addition of FAD to partially purified preparation has no effect on activity) [Hutcheson 1985]; FAD [Sobrado 2002, Emanuele 1995, Gadda 1999, Ralph 2006]; flavin [Gaweska 2013]
Inhibitors (-) in Pseudomonas savastanoi: 2-mercaptoethanol (weak) [Kosuge 1966]; BaCl2 (weak) [Kosuge 1966]; CaCl2 (little or no effect) [Kosuge 1966]; CuCl2 [Kosuge 1966]; D-tryptophan (weak) [Kosuge 1966]; EDTA (little or no effect) [Kosuge 1966]; HgCl2 [Kosuge 1966]; hydroxylamine [Kosuge 1966]; Indole-3-acetaldehyde (weak) [Kosuge 1966]; Indole-3-acetamide (end product inhibition) [Kosuge 1966, Hutcheson 1985]; indole-3-acetic acid [Kosuge 1966, Hutcheson 1985, Emanuele 1995]; iodoacetamide [Kosuge 1966]; isoniazid [Kosuge 1966]; K3Fe(CN)6 (weak) [Kosuge 1966]; KCN (little or no effect) [Kosuge 1966]; L-cysteine [Kosuge 1966]; L-glutathione (reduced) [Kosuge 1966]; Quinacrine (weak) [Kosuge 1966]; Semicarbazide [Kosuge 1966]; 2-methyl methanethiolsulfonate [Emanuele 1995]; D-methionine (competitive inhibition) [Emanuele 1995]; D-phenylalanine (competitive inhibition) [Emanuele 1995]; D-tryptophan (competitive inhibitor) [Emanuele 1995]; diethylpyrocarbonate [Emanuele 1995]; diethylthiocarbonate [Emanuele 1995]; Hydrocinnamic acid (competitive inhibition) [Emanuele 1995]; Indole-3-acetamide [Emanuele 1995, Sobrado 2003b]; N-ethylmaleimide [Emanuele 1995]; phenylacetamide (competitive inhibition) [Emanuele 1995]; Phenylethylamine (competitive inhibition) [Emanuele 1995]; phenyllactic acid (competitive inhibition) [Emanuele 1995]; phenylpyruvic acid (competitive inhibition) [Emanuele 1995]; tryptamine (competitive inhibition) [Emanuele 1995]; Vinylglycine [Emanuele 1995]; 2-Oxo-3-pentynoate [Gadda 1999]; 3-Indoleacetamide [Sobrado 2003a]; 3-indolepyruvate [Sobrado 2003a]; Indole-3-pyruvate [Sobrado 2003b]
Ki in Pseudomonas savastanoi: 16 mM for 3-Indoleacetamide (pH 8.3, 25°C, wild-type) [Sobrado 2003a]; 20 mM for 3-Indoleacetamide (pH 8.3, 25°C, mutant R98K) [Sobrado 2003a]; 40 mM for 3-indolepyruvate (pH 8.3, 25°C, wild-type) [Sobrado 2003a]; 45 mM for 3-Indoleacetamide (pH 8.3, 25°C, mutant R98A) [Sobrado 2003a]; 471 mM for 3-indolepyruvate (pH 8.3, 25°C, mutant R98K) [Sobrado 2003a]; 670 mM for 3-indolepyruvate (pH 8.3, 25°C, mutant R98A) [Sobrado 2003a]; 0.69 mM for Indole-3-pyruvate (pH 8.3, 25°C, mutant Y413A) [Sobrado 2003b]; 0.69 mM for Indole-3-acetamide (pH 8.3, 25°C, mutant Y413A) [Sobrado 2003b]; 4 mM for Indole-3-pyruvate (pH 8.3, 25°C, mutant Y413F) [Sobrado 2003b]; 4 mM for Indole-3-acetamide (pH 8.3, 25°C, mutant Y413F) [Sobrado 2003b]; 13.2 mM for Indole-3-pyruvate (pH 8.3, 25°C, wild-type) [Sobrado 2003b]; 13.2 mM for Indole-3-acetamide (pH 8.3, 25°C, wild-type) [Sobrado 2003b]
KM in Pseudomonas savastanoi: 0.05 mM for L-tryptophan [Hutcheson 1985]; 0.036 mM for L-tryptophan [Emanuele 1995]; 1.3 mM for D,L-3-phenyl-2-hydrazinopropanoic acid [Emanuele 1995]; 2.4 mM for L-phenylalanine [Emanuele 1995]; 22.4 mM for L-methionine [Emanuele 1995]; 22.6 mM for L-alanine [Emanuele 1995]; 22.6 mM for D,L-N-methyl-phenylalanine [Emanuele 1995]; 32 mM for D,L-3-pyridylalanine [Emanuele 1995]; 0.04 mM for tryptophan (pH 8.3, 25°C, wild-type) [Sobrado 2003a]; 0.067 mM for O2 (pH 8.3, 25°C, mutant R98A) [Sobrado 2003a]; 0.09 mM for O2 (pH 8.3, 25°C, wild-type) [Sobrado 2003a, Sobrado 2003b]; 0.14 mM for O2 (pH 8.3, 25°C, mutant R98K) [Sobrado 2003a]; 3.3 mM for tryptophan (pH 8.3, 25°C, mutant R98A) [Sobrado 2003a]; 30 mM for tryptophan (pH 8.3, 25°C, mutant R98K) [Sobrado 2003a]; 0.04 mM for L-tryptophan (pH 8.3, 25°C, wild-type) [Sobrado 2003b, Gaweska 2013]; 0.12 mM for O2 (pH 8.3, 25°C, mutant Y413A) [Sobrado 2003b]; 0.22 mM for O2 (pH 8.3, 25°C, mutant Y413F) [Sobrado 2003b]; 1 mM for L-tryptophan (pH 8.3, 25°C, mutant Y413F) [Sobrado 2003b]; 1.48 mM for L-tryptophan (pH 8.3, 25°C, mutant Y413A) [Sobrado 2003b]; 0.13 mM for L-tryptophan (pH 8.3, 25°C, mutant W466F) [Gaweska 2013]; 1.2 mM for L-tryptophan (pH 8.3, 25°C, mutant K365M) [Gaweska 2013]; 90 mM for O2 (pH 8.3, 25°C, wild-type) [Gaweska 2013]; 140 mM for O2 (pH 8.3, 25°C, mutant W466F) [Gaweska 2013]
kcat in Pseudomonas savastanoi: 0.0000167 s-1 for D,L-3-phenyl-2-hydrazinopropanoic acid [Emanuele 1995]; 0.000317 s-1 for L-alanine [Emanuele 1995]; 0.000317 s-1 for D,L-N-methyl-phenylalanine [Emanuele 1995]; 0.00075 s-1 for D,L-3-pyridylalanine [Emanuele 1995]; 0.00155 s-1 for L-methionine [Emanuele 1995]; 0.00305 s-1 for L-phenylalanine [Emanuele 1995]; 0.00367 s-1 for L-tryptophan [Emanuele 1995]; 0.21 s-1 for tryptophan (pH 8.3, 25°C, mutant R98A) [Sobrado 2003a]; 1.05 s-1 for tryptophan (pH 8.3, 25°C, mutant R98K) [Sobrado 2003a]; 13.2 s-1 for tryptophan (pH 8.3, 25°C, wild-type) [Sobrado 2003a]; 0.69 s-1 for L-tryptophan (pH 8.3, 25°C, mutant Y413A) [Sobrado 2003b]; 4 s-1 for L-tryptophan (pH 8.3, 25°C, mutant Y413F) [Sobrado 2003b]; 13.2 s-1 for L-tryptophan (pH 8.3, 25°C, wild-type) [Sobrado 2003b]; 0.00022 s-1 for L-tryptophan (pH 8.3, 25°C, cosubstrate: O2, mutant K365M) [Gaweska 2013]; 9.2 s-1 for L-tryptophan (pH 8.3, 25°C, cosubstrate: O2, mutant W466F) [Gaweska 2013]; 13.2 s-1 for L-tryptophan (pH 8.3, 25°C, cosubstrate: O2, wild-type) [Gaweska 2013]
kcat/KM in Pseudomonas savastanoi: 0.00019 mM-1 s-1 for L-tryptophan (pH 8.3, 25°C, mutant K365M) [Gaweska 2013]; 70 mM-1 s-1 for O2 (pH 8.3, 25°C, mutant W466F) [Gaweska 2013]; 72 mM-1 s-1 for L-tryptophan (pH 8.3, 25°C, mutant W466F) [Gaweska 2013]; 140 mM-1 s-1 for O2 (pH 8.3, 25°C, wild-type) [Gaweska 2013]; 360 mM-1 s-1 for L-tryptophan (pH 8.3, 25°C, wild-type) [Gaweska 2013]
Specific activity in Pseudomonas savastanoi: 0.25 µmol/min/mg [Kosuge 1966]; 13.28 µmol/min/mg [Hutcheson 1985]; 12.7 µmol/min/mg [Emanuele 1995]
Variants in Pseudomonas savastanoi: C339A (slight decrease in activity with tryptophan or methionine) [Sobrado 2002]; C511S (high decrease in activity with tryptophan or methionine) [Sobrado 2002]; H338N (slight decrease in activity with tryptophan or methionine) [Sobrado 2002]; R98A (decrease in Vmax, increase in Km-value of tryptophan) [Sobrado 2003a]; R98K (decrease in Vmax, increase in Km-value of tryptophan) [Sobrado 2003a]; Y413A (200fold reduction in first-order rate constant for reduction, 33fold decrease in rate constant for oxidation, conversion of enzyme to oxidase) [Sobrado 2003b]; Y413F (35fold reduction in first-order rate constant for reduction, 11fold decrease in rate constant for oxidation, conversion of enzyme to oxidase) [Sobrado 2003b]; K365M (mutation decreases the kcat and kcat/Km (L-tryptophan) values by 60000- and 2 millionfold compared to wild-type, respectively) [Gaweska 2013]; W466F (mutation decreases the kcat value less than 2fold and the kcat/Km (L-tryptophan) value only 5fold compared to wild-type) [Gaweska 2013]; W466M (mutation results in an enzyme lacking flavin and detectable activity) [Gaweska 2013]
Subunits in Pseudomonas savastanoi: monomer (1 * 62000, SDS-PAGE) [Hutcheson 1985]
Molecular weight in Pseudomonas savastanoi: 62000 Da (amino acid composition) [Hutcheson 1985]; 85000 Da (gel filtration) [Hutcheson 1985]; 61780 Da (calculation from nucleotide sequence) [Yamada 1985]
pH optimum in Pseudomonas savastanoi: 7.2-9.2 [Kosuge 1966]; 8.3 (assay at) [Gaweska 2013]
pH range in Pseudomonas savastanoi: 5.5-10 (pH 5.5: about 50% of activity maximum, pH 10: about 55% of activity maximum) [Kosuge 1966]; 4.5-11 [Emanuele 1995]
Temperature optimum in Pseudomonas savastanoi: 25 °C (assay at) [Kosuge 1966, Gaweska 2013]
Temperature range in Pseudomonas savastanoi: 35-45 °C [Emanuele 1995]
Thermal stability in Pseudomonas savastanoi: 55 °C (pH 7.4, protein concentration above 4 mg/ml, 2 min, stable, 40% loss of activity after 5 min) [Kosuge 1966]
Stability in Pseudomonas savastanoi: FAD has no effect on stability [Hutcheson 1985]
Storage in Pseudomonas savastanoi: -10°C, protein concentration 4 mg/ml, 2 months, less than 10% loss of activity [Kosuge 1966]; -10°C, protein concentration less than 0.3 mg/ml, 40% loss of activity after 24 h [Kosuge 1966]; -20°C, several weeks without significant loss in activity [Emanuele 1995]; 4°C, several weeks without significant loss in activity [Emanuele 1995]
Crystal structure in Pseudomonas savastanoi: determined by X-ray diffraction methods to a resolution of 1.95 A. The overall structure of the protein shows that it has the same fold as members of the monoamine oxidase family of flavoproteins, with the greatest similarities to the L-amino acid oxidases [Gaweska 2013]
Cloning in Pseudomonas savastanoi: evidence for extrachromosomal nature of gene involved in indole-3-acetic acid synthesis [Comai 1980]; expression in Escherichia coli [Comai 1982]; expressed in Escherichia coli as a His-tagged fusion protein [Gaweska 2013]
Purification in Pseudomonas savastanoi: recombinant [Ralph 2006]
Names used in Pseudomonas savastanoi: tryptophan 2-monooxygenase [Gaweska 2013]

Protein in Rubrivivax benzoatilyticus: studied in [Mujahid 2011, Mujahid 2014]
Natural substrates and products in Rubrivivax benzoatilyticus: L-tryptophan + O2 -> (indol-3-yl)acetamide + CO2 + H2O [Mujahid 2014]
Substrates and products in Rubrivivax benzoatilyticus: L-tryptophan + O2 -> indole-3-acetamide + CO2 + H2O [Mujahid 2011]
Function in Rubrivivax benzoatilyticus: metabolism (identification of indole 3-acetamide and tryptophan monooxygenase activity suggests indole 3-acetamide routed indole 3-acetic acid (IAA) biosynthesis in Rubrivivax benzoatilyticus JA2) [Mujahid 2011]; metabolism (tryptophan aminotransferase (TAT) and tryptophan 2-monooxygenase (TMO) participate in first step of tryptophan catabolism leading to the formation of indole acetic acid. Indole biosynthesis in strain JA2 occurs via the de novo shikimate pathway. Induction of tryptophan aminotransferase and tryptophan 2-monooxygenase activities corroborates well with indole 3-acetic acid levels, suggesting that tryptophan catabolism occurs simultaneously in aniline exposed cells. Aniline (stress) stimulates tryptophan/indoles synthesis via the shikimate pathway by possibly modulating the metabolic pathway) [Mujahid 2014]; physiological function (tryptophan 2-monooxygenase (TMO) participate in first step of tryptophan catabolism leading to the formation of indole acetic acid. Metabolic profiling reveals tryptophan accumulation only in aniline exposed cells along with indole 3-acetic acid and indole 3-aldehyde, the two major catabolites of tryptophan. Deuterium labelled aniline feeding studies reveal that while fumarate is the precursor of indole biosynthesis, aniline is not a precursor of indoles in strain JA2, but is an indole biosynthesis stimulator) [Mujahid 2014]
Expression in Rubrivivax benzoatilyticus: up-regulated (aniline (stress) stimulates tryptophan/indoles synthesis via the shikimate pathway, including tryptophan 2-monooxygenase activity, by possibly modulating the metabolic pathway) [Mujahid 2014]
pH optimum in Rubrivivax benzoatilyticus: 7.8 (assay at) [Mujahid 2011, Mujahid 2014]
Temperature optimum in Rubrivivax benzoatilyticus: 37 °C (assay at) [Mujahid 2011, Mujahid 2014]
Cloning in Rubrivivax benzoatilyticus: quantitative real time RT-PCR enzyme expression analysis [Mujahid 2014]
Names used in Rubrivivax benzoatilyticus: tryptophan monooxygenase [Mujahid 2011]; TMO [Mujahid 2014]

Protein in Agrobacterium tumefaciens: enzyme is a product of the T-DNA tns-1 gene of the octopine-type plasmid pTiAGNC [Yamada 1985]; iaaM (Q9R717) [Zhang 2015]
Natural substrates and products in Agrobacterium tumefaciens: L-tryptophan + O2 -> indole-3-acetamide + CO2 + H2O [Yamada 1985]; L-tryptophan + O2 -> (indol-3-yl)acetamide + CO2 + H2O [Zhang 2015]
Function in Agrobacterium tumefaciens: metabolism (the enzyme is involved in the biosynthesis of auxin) [Zhang 2015]; physiological function (Crown gall development requires the expression of agrobacterial genes in the plant host, e.g. Arabidopsis thaliana. These genes are transferred by the T-DNA of the plant pathogen Agrobacterium tumefaciens and include the oncogenes IaaH, IaaM and Ipt, which, according to the tumor-inducing principle, are essential for crown gall development. Virulent Agrobacterium tumefaciens strains integrate their T-DNA into the plant genome where the encoded agrobacterial oncogenes are expressed and cause crown gall disease. Essential for crown gall development are IaaH (indole-3-acetamide hydrolase), IaaM (tryptophan monooxygenase) and Ipt (isopentenyl transferase), which encode enzymes for the biosynthesis of auxin (IaaH, IaaM) and cytokinin (Ipt). The oncogenes are involved in auxin and cytokinin production. The intergenic regions (IGRs) between the coding sequences (CDS) of the three oncogenes function as promoters in plant cells, but gene IaaM is constitutively expressed and no transcription factor further activates its promoter. With increasing auxin levels triggered by ubiquitous expression of IaaH and IaaM, ARF5 is activated and interacts with WRKY40 to potentiate Ipt expression and balance cytokinin and auxin levels for further cell proliferation. Transcriptional regulation of the Agrobacterium tumefaciens genes IaaH, IaaM and Ipt in the host plant, detailed overview) [Zhang 2015]
Expression in Agrobacterium tumefaciens: gene IaaM is constitutively expressed and no transcription factor further activates its promoter [Zhang 2015]
Cloning in Agrobacterium tumefaciens: gene IaaM, the gene is constitutively expressed in plant host Arabidopsis thaliana via Ti plasmid-encoded T-DNA insertion in tranfected cells, and no transcription factor further activates its promoter IGR1b, that contains cis-regulatory binding elements. Genetic organization, overview. Transcription factor ARR1 can regulate transcription of the IaaH or IaaM genes. Promoter IGR1 drives expression of IaaH and IaaM and contains only one Wbox and AuxRE sequence motif, and this is more closely localized upstream of the IaaM than that of the IaaH TATA box [Zhang 2015]
Names used in Agrobacterium tumefaciens: IaaM [Zhang 2015]; tryptophan monooxygenase [Zhang 2015]

Protein in Puccinia graminis f. sp. tritici: PGTG_11658 (E3KNM7) [Yin 2014]
Natural substrates and products in Puccinia graminis f. sp. tritici: L-tryptophan + O2 -> (indol-3-yl)acetamide + CO2 + H2O [Yin 2014]
Function in Puccinia graminis f. sp. tritici: malfunction (transient silencing of the tryptophan 2-monooxygenase-encoding gene iaaM in infected wheat plants indicates that it is required for full pathogenicity) [Yin 2014]; physiological function (tryptophan 2-monooxygenase from Puccinia graminis f. sp. tritici produces the auxin precursor indole-3-acetamide (IAM) and is involved in auxin biosynthesis and rust pathogenicity. Auxin acts as a regulator of plant growth and development but its production can also affect plantmicrobe interactions. Expression of Pgt-IaaM in Arabidopsis thaliana haustoria causes a typical auxin expression phenotype and promotes susceptibility to the bacterial pathogen Pseudomonas syringae pv. tomato DC3000) [Yin 2014]
Cloning in Puccinia graminis f. sp. tritici: gene PGTG_11658 or Pgt-IaaM, transgenic expression of gene Pgt-IaaM in Arabidopsis thaliana haustoria causes a typical auxin expression phenotype and promotes susceptibility to the bacterial pathogen Pseudomonas syringae pv. tomato DC3000, transgenic expression of gene Pgt-IaaM in Triticum aestivum leaves, phenotypes, overview. Silencing of Pgt-IaaM by wheat host-induced gene silencing reduces the pathogenicity of Puccinia graminis. Expression of Pgt-IaaM in Arabidopsis thaliana displays pleiotropic auxin-related phenotypes [Yin 2014]
Names used in Puccinia graminis f. sp. tritici: Pgt-IaaM [Yin 2014]; PGTG_11658 [Yin 2014]

Protein in Agrobacterium rhizogenes: studied in [Lemcke 2000]
Substrates and products in Agrobacterium rhizogenes: L-tryptophan + O2 -> indole-3-acetamide + CO2 + H2O [Lemcke 2000]
Cloning in Agrobacterium rhizogenes: expression in Escherichia coli [Lemcke 2000]

Protein in Puccinia graminis f. sp. tritici CRL 75-36-700-3: PGTG_11658 (E3KNM7) [Yin 2014]
Natural substrates and products in Puccinia graminis f. sp. tritici CRL 75-36-700-3: L-tryptophan + O2 -> (indol-3-yl)acetamide + CO2 + H2O [Yin 2014]

Protein in Rubrivivax benzoatilyticus JA2: studied in [Mujahid 2014]
Natural substrates and products in Rubrivivax benzoatilyticus JA2: L-tryptophan + O2 -> (indol-3-yl)acetamide + CO2 + H2O [Mujahid 2014]

Protein in Agrobacterium tumefaciens C58: iaaM (Q9R717) [Zhang 2015]
Natural substrates and products in Agrobacterium tumefaciens C58: L-tryptophan + O2 -> (indol-3-yl)acetamide + CO2 + H2O [Zhang 2015]

References:
[Kosuge 1966] Kosuge, T.; Heskett, M.G.; Wilson, E.E. Microbial synthesis and degradation of indole-3-acetic acid. I. The conversion of L-tryptophan to indole-3-acetamide by an enzyme system from Pseudomonas savastanoi (1966), J. Biol. Chem., 241, 3738-3744.
[Comai 1980] Comai, L.; Kosuge, T. Involvement of plasmid deoxyribonucleic acid in indoleacetic acid synthesis in Pseudomonas savastanoi (1980), J. Bacteriol., 143, 950-957.
[Hutcheson 1985] Hutcheson, S.W.; Kosuge, T. Regulation of 3-indoleacetic acid production in Pseudomonas syringae pv. savastanoi. Purification and properties of tryptophan 2-monooxygenase (1985), J. Biol. Chem., 260, 6281-6287.
[Yamada 1985] Yamada, T.; Palm, C.J.; Brooks, B.; Kosuge, T. Nucleotide sequences of the Pseudomonas savastanoi indoleacetic acid genes show homology with Agrobacterium tumefaciens T-DNA (1985), Proc. Natl. Acad. Sci. USA, 82, 6522-6526.
[Comai 1982] Comai, L.; Kosuge, T. Cloning characterization of iaaM, a virulence determinant of Pseudomonas savastanoi (1982), J. Bacteriol., 149, 40-46.
[Sobrado 2002] Sobrado, P.; Fitzpatrick, P.F. Analysis of the roles of amino acid residues in the flavoprotein tryptophan 2-monooxygenase modified by 2-oxo-3-pentynoate: characterization of His338, Cys339, and Cys511 mutant enzymes (2002), Arch. Biochem. Biophys., 402, 24-30.
[Emanuele 1995] Emanuele, J.J.; Heasley, C.J.; Fitzpatrick, P.F. Purification and characterization of the flavoprotein tryptophan 2-monooxygenase expressed at high levels in Escherichia coli (1995), Arch. Biochem. Biophys., 316, 241-248.
[Gadda 1999] Gadda, G.; Dangott, L.J.; Johnson, W.H., Jr.; Whitman, C.P.; Fitzpatrick, P.F. Characterization of 2-oxo-3-pentynoate as an active-site-directed inactivator of flavoprotein oxidase: identification of active-site peptides in tryptophan 2-monooxygenase (1999), Biochemistry, 38, 5822-5828.
[Lemcke 2000] Lemcke, K.; Prinsen, E.; van Onckelen, H.; Schmulling, T. The ORF8 gene product of Agrobacterium rhizogenes TL-DNA has tryptophan 2-monooxygenase activity (2000), Mol. Plant Microbe Interact., 13, 787-790.
[Sobrado 2003a] Sobrado, P.; Fitzpatrick, P.F. Analysis of the role of the active site residue Arg98 in the flavoprotein tryptophan 2-monooxygenase, a member of the L-amino oxidase family (2003), Biochemistry, 42, 13826-13832.
[Sobrado 2003b] Sobrado, P.; Fitzpatrick, P.F. Identification of Tyr413 as an active site residue in the flavoprotein tryptophan 2-monooxygenase and analysis of its contribution to catalysis (2003), Biochemistry, 42, 13833-13838.
[Ralph 2006] Ralph, E.C.; Anderson, M.A.; Cleland, W.W.; Fitzpatrick, P.F. Mechanistic studies of the flavoenzyme tryptophan 2-monooxygenase: deuterium and (15)N kinetic isotope effects on alanine oxidation by an l-amino acid oxidase (2006), Biochemistry, 45, 15844-15852.
[Mujahid 2011] Mujahid, M.; Sasikala, C.; Ramana, C. Production of indole-3-acetic acid and related indole derivatives from L-tryptophan by Rubrivivax benzoatilyticus JA2 (2011), Appl. Microbiol. Biotechnol., 89, 1001-1008.
[Gaweska 2013] Gaweska, H.M.; Taylor, A.B.; Hart, P.J.; Fitzpatrick, P.F. Structure of the flavoprotein tryptophan 2-monooxygenase, a key enzyme in the formation of galls in plants (2013), Biochemistry, 52, 2620-2626.
[Yin 2014] Yin, C.; Park, J.; Gang, D.; Hulbert, S. Characterization of a tryptophan 2-monooxygenase gene from Puccinia graminis f. sp. tritici involved in auxin biosynthesis and rust pathogenicity (2014), Mol. Plant Microbe Interact., 27, 227-235 .
[Mujahid 2014] Mujahid, M.; Sasikala, C.h.; Ramana, C.h.V. Aniline is an inducer, and not a precursor, for indole derivatives in Rubrivivax benzoatilyticus JA2 (2014), PLoS ONE, 9, e87503 .
[Zhang 2015] Zhang, Y.; Lee, C.; Wehner, N.; Imdahl, F.; Svetlana, V.; Weiste, C.; Droege-Laser, W.; Deeken, R. Regulation of oncogene expression in T-DNA-transformed host plant cells (2015), PLoS Pathog., 11, 1-27 .